Reaction: Phosphate + Adenosine <-> Adenine + D-Ribose 1-phosphate (SABIO-RK)

Bacillus subtilis: purine-nucleoside phosphorylase (EC 2.4.2.1), deoD (O34925). Source: A specific adenosine phosphorylase, distinct from purine nucleoside phosphorylase (PMID 819302).
  - Phosphate + Adenosine => D-Ribose 1-phosphate + Adenine; pH 7.3; Km(Adenosine) 4.5e-05 M, Vmax 2.583e-05 mol s^-1 g^-1
  - Adenosine + Phosphate => Adenine + D-Ribose 1-phosphate; pH 7.3; Vmax 2.8e-05 mol s^-1 g^-1, Km(Phosphate) 0.0075 M
  - D-Ribose 1-phosphate + Adenine => Phosphate + Adenosine; pH 7.3; Vmax 2.633e-05 mol s^-1 g^-1, Km(Adenine) 3.05e-05 M
  - D-Ribose 1-phosphate + Adenine => Adenosine + Phosphate; pH 7.3; Vmax 2.563e-05 mol s^-1 g^-1, Km(D-Ribose 1-phosphate) 0.000135 M
  - Phosphate + Adenosine => Adenine + D-Ribose 1-phosphate; concentration(Phosphate) 0.007 M, concentration(Adenosine) 5.5e-05 M, Keq 0.00602 to 0.0066
  - Adenosine + Phosphate => Adenine + D-Ribose 1-phosphate; concentration(Phosphate) 0.0032 M, concentration(Adenosine) 0.0001 M, Keq 0.0048
  - Adenosine + Phosphate => Adenine + D-Ribose 1-phosphate; concentration(Phosphate) 8e-05 M, concentration(Adenosine) 0.0002 M, Keq 0.0058
  - Adenosine + Phosphate => Adenine + D-Ribose 1-phosphate; concentration(Adenosine) 0.0001 M, Keq 0.0059, concentration(Phosphate) 0.0016 M
Escherichia coli: purine-nucleoside phosphorylase (EC 2.4.2.1).
  - Adenine + D-Ribose 1-phosphate => Adenosine + Phosphate; rate law Michaelis-Menten; pH 7.1, 37 °C; concentration(unknown compound) 5e-07 to 1.167e-06 katal l^-1, concentration(Adenine) 0.0004 M, Vmax 0.0057 mol s^-1 g^-1, concentration(D-Ribose 1-phosphate) 0 to 0.001 M, Km(D-Ribose 1-phosphate) 4e-05 M
  - D-Ribose 1-phosphate + Adenine => Adenosine + Phosphate; rate law Michaelis-Menten; pH 7.1, 37 °C; concentration(unknown compound) 5e-07 to 1.167e-06 katal l^-1, Vmax 0.009717 mol s^-1 g^-1, concentration(Adenine) 0 to 0.0004 M, Km(Adenine) 4e-05 M, concentration(D-Ribose 1-phosphate) 0.001 M
Homo sapiens: purine-nucleoside phosphorylase (EC 2.4.2.1), LACC1 (Q8IV20). Source: FAMIN Is a Multifunctional Purine Enzyme Enabling the Purine Nucleotide Cycle (PMID 31978345).
  - Adenosine + Phosphate => D-Ribose 1-phosphate + Adenine; concentration(Enzyme) 0.1 mg/ml, concentration(Adenosine) 0 to 0.0001 M, Km(Adenosine) 3.6e-05 M, Vmax 7.348e-08 mol s^-1 g^-1
Homo sapiens: S-methyl-5'-thioadenosine phosphorylase (EC 2.4.2.28), MTAP (Q13126). Source: Purification and characterization of 5'-deoxy-5'-methylthioadenosine (MTA) phosphorylase from human liver (PMID 1903946).
  - Phosphate + Adenosine => Adenine + D-Ribose 1-phosphate; tissue liver; pH 7.4, 37 °C; Km(Adenosine) 0.00076 ± 9e-05 M